O(6)-benzyl-N-acetylguanosine
Homo sapiens, Comparative Toxicogenomics Database, MeSH C090349

O(6)-benzyl-N-acetylguanosine results in decreased activity of protein:
- MGMT (PMID 12394182)

Interactions in context:
- [O(6)-benzyl-N-acetylguanosine results in decreased activity of MGMT protein] which results in increased susceptibility to Carmustine (PMID 12394182)
- [O(6)-benzyl-N-acetylguanosine results in decreased activity of MGMT protein] which results in increased susceptibility to N'-(2-chloroethyl)-N-(2-(methylsulfonyl)ethyl)-N'-nitrosourea (PMID 12394182)
